Cobalamin regulon
Clostridium butyricum 5521, RegPrecise 3

Biological process: Cobalamin biosynthesis
Effector: Adenosylcobalamin
Regulator family: RF00174
Regulog: Cobalamin - Clostridiaceae
Regulator type: RNA regulatory element
Size: 18 genes in 2 operons
Method: comparative genomics reconstruction; positions are relative to the first gene's start codon

Regulated operons:
- cbiK-cbiA-cbiC-CBY_3396-cbiD-cbiE-cbiT-cbiL-cbiF-cbiG-cbiH-cbiJ-cbiB-cobD-cbiP-CBY_3408. Element: TAATAAATATGATTA... at -357 (score 110.9). Genes: cbiK (CBY_3393): Sirohydrochlorin cobaltochelatase CbiK (EC 4.99.1.3); cbiA (CBY_3394): Cobyrinic acid A,C-diamide synthase; cbiC (CBY_3395): Cobalt-precorrin-8x methylmutase (EC 5.4.1.2); CBY_3396: hypothetical protein; cbiD (CBY_3397): Cobalt-precorrin-6 synthase, anaerobic; cbiE (CBY_3398): Cobalt-precorrin-6y C5-methyltransferase (EC 2.1.1.-); cbiT (CBY_3399): Cobalt-precorrin-6y C15-methyltransferase [decarboxylating] (EC 2.1.1.-); cbiL (CBY_3400): Cobalt-precorrin-2 C20-methyltransferase (EC 2.1.1.130); cbiF (CBY_3401): Cobalt-precorrin-4 C11-methyltransferase (EC 2.1.1.133); cbiG (CBY_3402): Cobalamin biosynthesis protein CbiG; cbiH (CBY_3403): Cobalt-precorrin-3b C17-methyltransferase; cbiJ (CBY_3404): Cobalt-precorrin-6x reductase (EC 1.3.1.54); cbiB (CBY_3405): Adenosylcobinamide-phosphate synthase; cobD (CBY_3406): L-threonine 3-O-phosphate decarboxylase (EC 4.1.1.81); cbiP (CBY_3407): Cobyric acid synthase; CBY_3408: hypothetical protein.
- cbiM-cbiN. Element: CAAAAATATAATTAT... at -417 (score 102.4). Genes: cbiM (CBY_1415): Substrate-specific component CbiM of cobalt ECF transporter; cbiN (CBY_1414): Additional substrate-specific component CbiN of cobalt ECF transporter.
